Organism: Glycine max (Soybean) (Glycine hispida)

Member: Magnesium-chelatase subunit ChlI, chloroplastic, gene CHLI, UniProt P93162, EC 6.6.1.1
  protoporphyrin IX + Mg(2+) + ATP + H2O = Mg-protoporphyrin IX + ADP + phosphate + 3 H(+) [RHEA:13961]
  Regulation: Redox regulation; active in reducing conditions, inactive in oxidizing conditions. Thioredoxins f and m mediate the reversible reductive activation of oxidized CHLI (By similarity).
  Location: Plastid, chloroplast
  Function: Involved in chlorophyll biosynthesis. Catalyzes the insertion of magnesium ion into protoporphyrin IX to yield Mg-protoporphyrin IX. The magnesium-chelatase is a complex of three subunits, CHLI, CHLD and CHLH. The reaction takes place in two steps, with an ATP-dependent activation followed by an ATP-dependent chelation step (By similarity).
Member: Glutamate-1-semialdehyde 2,1-aminomutase, chloroplastic, gene GSA1, UniProt P45621, EC 5.4.3.8
  (S)-4-amino-5-oxopentanoate = 5-aminolevulinate [RHEA:14265]
  Cofactors: pyridoxal 5'-phosphate
  Location: Plastid, chloroplast

Pathway: chlorophyll biosynthesis (porphyrin-containing compound metabolism) in Glycine max (Soybean) (Glycine hispida).
